Pathway figure: Mechanistic pathway diagram of the AGE–RAGE pathway in endometriosis [122,131]
Paper: The AGE–RAGE Pathway in Endometriosis: A Focused Mechanistic Review and Structured Evidence Map. Canio Martinelli, et al. Int J Mol Sci. 2026 Feb;27(3). PMC12898717, F9
Text mining of the figure suggests these Homo sapiens genes: TLR4, HMGB1, S100A8, TIRAP, IL1B, CCL2, ICAM1, VCAM1

Caption: Mechanistic pathway diagram of the AGE–RAGE pathway in endometriosis [122,131]. AGEs arise from endogenous glycation and dietary sources, while damage-associated molecular patterns (HMGB1, S100 proteins) serve as additional RAGE ligands. Receptor activation triggers MAPK and NF-κB signaling cascades, driving pro-inflammatory gene expression. A positive feedback loop (RAGE-NF-κB-RAGE) amplifies inflammatory responses, supporting the role of AGE–RAGE as a disease amplifier rather than initiator. RAGE-independent AGE effects include direct protein cross-linking, contributing to fibrosis. Downstream pathological endpoints include inflammation, fibrosis, angiogenesis, pain, infertility, and systemic cardiovascular effects. Solid lines indicate well-documented pathways; dashed lines indicate inferred or under-investigated connections. Red symbols denote potential therapeutic intervention points. Abbreviations: AGE, advanced glycation end product; CML, Nε-carboxymethyl-lysine; DAMP, damage-associated molecular pattern; ECM, extracellular matrix; HMGB1, high-mobility group box 1; NF-κB, nuclear factor kappa B; RAGE, receptor for advanced glycation end products; sRAGE, soluble RAGE; TLR4, Toll-like receptor 4; and VEGF, vascular endothelial growth factor
